Relations of Homo sapiens LHX4-AS1 in Comparative Toxicogenomics Database, through Pathway Commons

LHX4-AS1 is affected by N,N-diethyl-m-toluamide [PMID 28991164]; bisphenol A [PMID 31715268, 32387340]; fipronil [PMID 28991164]; rotenone [PMID 29955902].